FAM3C
Organism: Homo sapiens
Identifier: Q92520
Protein name: Protein FAM3C

Regulation collected from pathway and interaction resources:
- hsa-miR-21 targets the mRNA of FAM3C [miRecords; PMID 17991735]

Intercellular roles and location: extracellular, intracellular, ligand, secreted
SIGNOR pathways: LIF in PDAC